tyrosine-protein phosphatase non-receptor type 14/21
KEGG ortholog K18025
Symbol: PTPN14_21
EC: 3.1.3.48

[Genes in model organisms]
- Homo sapiens (human): PTPN21, PTPN14
- Mus musculus (house mouse): Ptpn14, Ptpn21
- Drosophila melanogaster (fruit fly): Pez
- Rattus norvegicus (rat): Ptpn21, Ptpn14
